MNXR137291: Sphingosine N-acyltransferase LAC1

Reaction: (4R)-hydroxysphinganine + Long-chain acyl-CoA = CoA + Ceramide II
Not balanced or not checked.
Compounds:
- (4R)-hydroxysphinganine (MNXM1104918; chebi:64124), C18H40NO3, charge 1, SMILES CCCCCCCCCCCCCC[C@@H](O)[C@@H](O)[C@@H]([NH3+])CO
- Long-chain acyl-CoA (MNXM1106157; seedM:cpd12196)
- CoA (MNXM727276; chebi:57287), C21H32N7O16P3S, charge -4, SMILES CC(C)(COP(=O)([O-])OP(=O)([O-])OC[C@H]1O[C@@H](N2C=NC3=C2N=CN=C3N)[C@H](O)[C@@H]1OP(=O)([O-])[O-])[C@@H](O)C(=O)NCCC(=O)NCCS
- Ceramide II (MNXM729911; seedM:cpd08927), C19H38NO4*, charge 0, SMILES [*]C(=O)N[C@@H](CO)[C@H](O)[C@H](O)CCCCCCCCCCCCCC

The same reaction in each source database:
- ModelSEED rxn13021 (Sphingosine N-acyltransferase LAC1; LAC1_2): Phytosphingosine + Long-chain acyl-CoA = CoA + Ceramide II
